Reaction: Phosphatidylcholine(22:6(4Z,7Z,10Z,13Z,16Z,19Z)/20:3(8Z,11Z,14Z)) (MNXM1093819) + 2 Ferrocytochrome b5 (MNXM726614) + O2 (MNXM735438) = Phosphatidylcholine(22:6(4Z,7Z,10Z,13Z,16Z,19Z)/20:4(5Z,8Z,11Z,14Z)) (MNXM1093820) + 2 Ferricytochrome b5 (MNXM726596) + 2 H2O (WATER)
Not balanced or not checked.

The same reaction in each source database:
- BiGG: 2 H2O H2O + 2 Ferricytochrome b5 + Phosphatidylcholine(22:6(4Z,7Z,10Z,13Z,16Z,19Z)/20:4(5Z,8Z,11Z,14Z)) = 2 H+ + O2 O2 + 2 Ferrocytochrome b5 + Phosphatidylcholine(22:6(4Z,7Z,10Z,13Z,16Z,19Z)/20:3(8Z,11Z,14Z))

Names: Delta 5 desaturase (22:6(4Z,7Z,10Z,13Z,16Z,19Z)/20:4(5z,8Z,11Z,14Z))(PC sn-2)

Source identifiers: BiGG PCD5DS_DHA_ARA_sn2_c
MetaNetX MNXR160337
